Candidate Homo sapiens genes, from OCR of the figure and alias matching: AGRP, NPY, TAC3, PRL, GAL, GNRHR, LHCGR, FSHR

Caption: Hypothalamus-pituitary-gonad (HPG) axis in vertebrates and related molecular pathways. General hormonal control of the HPG axis, from neural kisspeptin stimulation to gonadal testosterone and androgens feedback regulation (A). Hormonal control of GnRH synthesis and release at brain (B). GnRH signaling pathway for FSH and LH synthesis (C). FHS and LH signaling pathway at specific cells from testis and ovaries: Leydig, Sertoli, Theca, Granulosa cells (D). The particular mechanisms by which vitamin K (VK) has a demonstrated effect on HPG axis are highlighted in red, while those showing potential evidences are highlighted in yellow. The asterisk indicates Granulosa at pre-ovulation stage, whereas green arrows and red lines indicate stimulatory and inhibitory activity, respectively. The symbol + indicates cells expressing particular genes. A, androstenedione; AgRP, agouti-related peptide; ATP, adenosine triphosphate; CAMK I, calcium/calmodulin kinase I; CAMK II, calcium/calmodulin-dependent kinase II; cAMP, cyclic adenosine monophosphate; CART, cocaine- and amphetamine-regulated transcript; cGMP, cyclic guanosine monophosphate; CREB, cAMP response element (CRE) binding protein; CSPG2, chondroitin sulfate proteoglycan 2; DAG, diacylglycerol; E2, estradiol; EGF-like factors, epidermal growth factor-like factors; ERK 1/2, mitogen-activated protein kinase; FSH, follicle-stimulating hormone; FSHR, follicle-stimulating hormone receptor; GABA, gamma-aminobutyric acid; GAL, galanin; Γ-GTP, γ-glutamyl transpeptidase; GnIH, gonadotropin inhibitory hormone; GnRH, gonadotropin releasing hormone; GnRHR, gonadotropin releasing hormone receptor; GPRC6A, G protein-coupled receptor class C group 6 member; IP3, inositol trisphosphate; KISS, kisspeptin; KISSR, kisspeptin receptor; LDH, lactate dehydrogenase; LH, luteinizing hormone; LHCGR, luteinizing hormone/choriogonadotropin receptor; MPF, maturation-promoting factor; NPY, neuropeptide Y; P4, progesterone; PI3-K, phosphatidylinositol 3-kinase; PKA, protein kinase A; PKC, protein kinase C; PKG, protein kinase G; PLA2, phospholipase A2; PLCB, phospholipase Cβ; ER, endoplasmic reticulum; T, testosterone; TAC3, tachykinin-3.
Paper: Vitamin K in Vertebrates’ Reproduction: Further Puzzling Pieces of Evidence from Teleost Fish Species. Silvia Beato, et al. Biomolecules. 2020 Sep;10(9):1303. PMC7564532, F4
Pathway figure: Hypothalamus-pituitary-gonad (HPG) axis in vertebrates and related molecular pathways
